galr1a (ZFIN:ZDB-GENE-060503-290)
GO-CAM causal activity model. Organism: Danio rerio.

Annotated activities:
- galr1a has galanin receptor activity [PMID 24517231]